Reaction: NADH (MNXM10) + ethanol (MNXM1108092) + 2 H(+) (MNXM1) + S-formylglutathione (MNXM741595) = formaldehyde (MNXM1364673) + Glutathione ethyl ester (MNXM169062) + NAD(+) (MNXM8) + H2O (WATER)
Mass and charge balanced.

The same reaction in each source database:
- SABIO-RK: NAD+ + H2O + Formaldehyde + S-Ethyl glutathione = NADH + H+ + Ethanol + S-Formylglutathione

Names: S-(hydroxymethyl)glutathione dehydrogenase
EC numbers: 1.1.1.284 (S-(hydroxymethyl)glutathione dehydrogenase)
Source identifiers: SABIO-RK 10490
MetaNetX MNXR129765
